divinyl ether biosynthesis II

Organisms with evidence: Allium sativum
Source: PlantCyc 17.0

Identifier: PWY-5409
Pathway class: Divinyl Ether Biosynthesis
Part of: superpathway of lipoxygenase
Expected taxonomic range: Viridiplantae
References: PMID 8690066

Summary:
Divinyl ethers colneleic acid and colnelenic acid are known plant defense compounds, reported from a few solanaceae species including tomato, potato and tobacco. They are produced by the concerted activities of 9-lipoxygenase (9-LOX) and 9-divinyl ether synthase (9-DES) from linoleic acid and linolenic acid (divinyl ether biosynthesis I). In addition to these two well known divinyl ethers, divinyl ethers that are produced by 13-LOX and 13-DES have been reported from garlic.

Reaction steps:
1. linoleate + dioxygen => (13S)-HPODE (EC 1.13.11.12; LIPOXYGENASE-RXN)
   enzyme: linoleate 13S-lipoxygenase [Oryza sativa], encoded by RLL2; evidence: PMID 7508918. Note: This rice lipoxygenase introduced molecular oxygen exclusively at the C-13 position of linoleate and linolenate. Its gene expression in leaf was induced by the incompatible race of the rice blast fungus Magnaporthe grisea.
   enzyme: linoleate 13S-lipoxygenase [Arabidopsis thaliana], encoded by LOX2 (AT3G45140), LOX6 (AT1G67560); located in chloroplast; evidence: PMID 18949503, 17369372, 7567995. Note: The Arabidopsis genome has six predicted lipoxygenases. In vitro enzyme assay indicated that AtLOX-1 and AtLOX-5 are 9S-lipoxygenases which oxygenated both linoleate and linolenate with similar activities, whereas AtLOX-2, AtLOX-3, AtLOX-4 and AtLOX-6 are 13S-lipoxygenases with preferred activities towards linolenate. Gene expression analysis suggested a role in lateral root development for AtLOX-1 and ATLOX-5. The absence of wound-induced jasmonic acid accumulation in LOX2 antisense plants indicated LOX2 is required for jasmonic acid synthesis.
   enzyme: 13-lipoxygenase [Allium sativum], gene not recorded; evidence: PMID 8690066. Note: No additional enzyme information is available from the literature.
   enzyme: linoleate 13S-lipoxygenase [Solanum tuberosum], encoded by lox1:St:2. Note: A novel potato tuber lipoxygenase (LOX) has been recently characterized. Unlike any other potato LOX, it has dual positional specificity and produces equal molar amounts of 9- and 13-hydroperoxides with linoleate. The 13/9-LOX has a dramatic preference for substrate linoleate over linolenate. Its activity towards linolenate is only 15% of that to linoleate. This 13/9-lipoxygenase represents only a minor isoform in tubers.
   enzyme: 13-S-lipoxygenase [Zea mays], encoded by lox10
   enzyme: linoleate 13-lipoxygenase [Solanum tuberosum], encoded by LOX3; evidence: PMID 8702864. Note: Three lipoxygenases have been characterized in potato. LOX1 is mainly expressed in roots and tuber, preferentially uses linoleate as substrate, and has a 9-LOX specific activity. LOX2 and LOX3, are mainly expressed in leaves, preferentially use linolenate as substrate, and have 13-LOX specific activities. Gene expression of both LOX2 and LOX3 were markedly increased upon wounding.
   enzyme: linoleate 13-lipoxygenase [Solanum tuberosum], encoded by LOX2; evidence: PMID 8702864. Note: Three major lipoxygenases have been characterized in potato. LOX1 is mainly expressed in roots and tuber, preferentially uses linoleate as substrate, and has a 9-LOX specific activity. LOX2 and LOX3, are mainly expressed in leaves, preferentially use linolenate as substrate, and have 13-LOX specific activities. Gene expression of both LOX2 and LOX3 were markedly increased upon wounding.
   enzyme: linoleate 13S-lipoxygenase [Arabidopsis thaliana], encoded by LOX3 (AT1G17420); evidence: PMID 18949503, 17369372, 7567995. Note: The Arabidopsis genome has six predicted lipoxygenases. In vitro enzyme assay indicated that AtLOX-1 and AtLOX-5 are 9S-lipoxygenases which oxygenated both linoleate and linolenate with similar activities, whereas AtLOX-2, AtLOX-3, AtLOX-4 and AtLOX-6 are 13S-lipoxygenases with preferred activities towards linolenate. Gene expression analysis suggested a role in lateral root development for AtLOX-1 and ATLOX-5. The absence of wound-induced jasmonic acid accumulation in LOX2 antisense plants indicated LOX2 is required for jasmonic acid synthesis.
   enzyme: linoleate 13S-lipoxygenase [Zea mays], encoded by Zm00001d053675; located in plastid stroma
   enzyme: lonoleate 13S-lipoxygenase [Arabidopsis thaliana], encoded by LOX4 (AT1G72520); evidence: PMID 18949503, 17369372, 7567995. Note: The Arabidopsis genome has six predicted lipoxygenases. In vitro enzyme assay indicated that AtLOX-1 and AtLOX-5 are 9S-lipoxygenases which oxygenated both linoleate and linolenate with similar activities, whereas AtLOX-2, AtLOX-3, AtLOX-4 and AtLOX-6 are 13S-lipoxygenases with preferred activities towards linolenate. Gene expression analysis suggested a role in lateral root development for AtLOX-1 and ATLOX-5. The absence of wound-induced jasmonic acid accumulation in LOX2 antisense plants indicated LOX2 is required for jasmonic acid synthesis.
2. (13S)-HPODE => etheroleate + H2O (EC 4.2.1.cc; RXN-8504)
   enzyme: 13-divinyl ether synthase [Allium sativum], gene not recorded

Genes (8): RLL2, LOX2, lox1:St:2, lox10, LOX3, Zm00001d053675, LOX4, LOX6
